Possible Homo sapiens genes, matched automatically to the figure's text: IL1B, RHOA, CTNNB1, TPR, LRP6, LRP5, ROR2

Caption: Potential mechanisms of aging-associated salt-sensitive hypertension and crosstalk between Wnt noncanonical pathway and angiotensin II (Ang II)-induced vasoconstrictive pathway. In aged mice with reduced serum klotho levels, high salt intake stimulates adipocytes and macrophages to produce cytokines such as IL-1β and IL-17, which in turn stimulate vascular smooth muscle cells (VSMCs) to secrete Wnt3a and Wnt5a. Inflammatory cytokines also upregulate Wnt5a expression in macrophages and adipocytes via paracrine and autocrine signaling. Secreted Wnt5a activates the noncanonical Wnt-RhoA (PCP) pathway by binding to its receptor Frizzled (FZD) and the Wnt coreceptor tyrosine-protein kinase transmembrane receptor ROR2 in VSMCs. Activated RhoA/Rho-associated protein kinase (ROCK) increases the Ca2+ sensitivity of VSMCs, leading to vasoconstriction. On the other hand, Ang II-induced RhoA/ROCK activation needs Wnt5a, and there is the crosstalk between Wnt noncanonical pathway induced- and Ang II-induced vasoconstriction in the process of RhoA activation. Consequently, total peripheral resistance (TPR) increases, and renal blood flow (RBF) decreases in the development of salt-sensitive hypertension. Aging-related salt-sensitive hypertension is thought to be related to increased vascular sensitivity to thromboxane A2 (TXA2) as well as Ang II. The canonical Wnt3a-β-catenin pathway is already enhanced with a normal salt diet, which might be a general feature of aging, regardless of klotho deficiency. Increased levels of complement C1q also activate the Wnt-β catenin pathway via cleavage of the Wnt coreceptors LRP5 and LRP6. High salt intake further increases Wnt3a-β-catenin signaling in the setting of klotho deficiency, leading to cardiac and vascular damage and arterial stiffness. Dvl, Dishevelled; LRP5/6, low-density lipoprotein receptor-related protein 5 and low-density lipoprotein receptor-related protein 6. We have modified this figure from our previous paper described below. This material is from: Wakako Kawarazaki and Toshiro Fujita, Kidney and epigenetic mechanisms of salt-sensitive hypertension, Nat Rev Nephrol, 2021, [Nature Springer] [].
Paper: Role of Rho in Salt-Sensitive Hypertension. Wakako Kawarazaki, et al. Int J Mol Sci. 2021 Mar;22(6):2958. PMC8001214, F3
Pathway figure: Mechanisms of aging-associated salt-sensitive hypertension and crosstalk between Wnt noncanonical pathway and angiotensin II (Ang II)-induced vasoconstrictive pathway
